Pathway: isopentenyl diphosphate biosynthesis via DXP pathway
Organism: Ureaplasma parvum serovar 3 (strain ATCC 27815 / 27 / NCTC 11736)

Class: Isoprenoid biosynthesis

Sub-pathway: isopentenyl diphosphate from 1-deoxy-D-xylulose 5-phosphate
Step 3 of 6: 4-diphosphocytidyl-2-C-methyl-D-erythritol kinase, gene ispE (UPA3_0640), UniProt B1AJP1, EC 2.7.1.148
  4-CDP-2-C-methyl-D-erythritol + ATP = 4-CDP-2-C-methyl-D-erythritol 2-phosphate + ADP + H(+) [RHEA:18437]
  Evidence for the pathway: by sequence model
